Leu_leader regulon
Shewanella putrefaciens CN-32, RegPrecise 3

Biological process: Branched-chain amino acid biosynthesis
Regulator family: RF00512
Regulog: Leu_leader - Shewanellaceae
Regulator type: RNA regulatory element
Size: 4 genes in 1 operons
Method: comparative genomics reconstruction; positions are relative to the first gene's start codon

Regulated operons:
Operon leuA-leuB-leuC-leuD
  Element: AAGAGGCAAAGCATT... at -105 (score 22.1)
  leuA (Sputcn32_0471): 2-isopropylmalate synthase (EC 2.3.3.13)
  leuB (Sputcn32_0472): 3-isopropylmalate dehydrogenase (EC 1.1.1.85)
  leuC (Sputcn32_0473): 3-isopropylmalate dehydratase large subunit (EC 4.2.1.33)
  leuD (Sputcn32_0474): 3-isopropylmalate dehydratase small subunit (EC 4.2.1.33)
